KCNK3
Type: protein
Organism: Homo sapiens
Identifier: O14649
Protein name: Potassium channel subfamily K member 3

Curated causal relations that act on it:
halothane (chemical) up-regulates the activity of KCNK3 by chemical activation.
  Evidence (PMID 20519544; Mus musculus): We further demonstrate that TASK channels are required for normal sensitivity to immobilizing effects of halothane and isoflurane and to sedative/hypnotic effects of halothane.

PRKACA (cAMP-dependent protein kinase catalytic subunit alpha) up-regulates the activity of KCNK3 by phosphorylation at Ser393 (GLMKRRSsV).
  Evidence (PMID 21357689; Homo sapiens): Mutation of the ser393 to alanine, which can neither be phosphorylated nor mimic a phosphorylated residue, resulted in the channel failing to pass current all of our findings support the conclusion that camp-dependent protein kinase is responsible for the phosphorylation of the terminal serine in both k2p3.1 and k2p9.1.

ROCK1 (Rho-associated protein kinase 1) up-regulates the activity of KCNK3 by phosphorylation at Ser393 (GLMKRRSsV).
  Evidence (PMID 21838752; Homo sapiens): Task1 channels contain two putative rho kinase phosphorylation sites, ser(336) and ser(393) . Mutation of ser(393) rendered task1 channels insensitive to et(a) - or et(b)-mediated current inhibition. In contrast, removal of ser(336) selectively attenuated et(a) -dependent task1 regulation without affecting the et(b) pathway.

RPS6KA3 (Ribosomal protein S6 kinase alpha-3) up-regulates the activity of KCNK3 by phosphorylation at Ser393 (GLMKRRSsV).
  Evidence (PMID 21357689; Homo sapiens): The chaperone protein, 14-3-3, binds to a critical phosphorylated serine in the channel c termini of k2p3.1 and k2p9.1 (ser(393) and ser(373), respectively) and overcomes retention in the endoplasmic reticulum by ?COP. We sought to identify the kinase responsible for phosphorylation of the terminal serine in human and rat variants of k2p3.1 and k2p9.1. Adopting a bioinformatic approach, three candidate protein kinases were identified: camp-dependent protein kinase, ribosomal s6 kinase, and protein kinase c.

PRKCE (Protein kinase C epsilon type) down-regulates the activity of KCNK3 by phosphorylation at Thr383 (TGLHSLStFRGLMKR).
  Evidence (PMID 23229553; in vitro): We have previously shown that carbamylated PAF-induced repolarization abnormalities result from the protein kinase C (PKC) ε-dependent phosphorylation of the two-pore domain potassium channel TASK-1. Further studies identified threonine 383 in the C terminus of human and canine TASK-1 as the phosphorylation site required for PAF-dependent inhibition of the channel.

ROCK1 (Rho-associated protein kinase 1) down-regulates KCNK3 by phosphorylation at Ser336 (IPRDLSTsDTCVEQS).
  Evidence (PMID 21838752; Homo sapiens): Task1 channels contain two putative rho kinase phosphorylation sites, ser(336) and ser(393) . Mutation of ser(393) rendered task1 channels insensitive to et(a) - or et(b)-mediated current inhibition. In contrast, removal of ser(336) selectively attenuated et(a) -dependent task1 regulation without affecting the et(b) pathway.